Ortholog: uncharacterized protein
KEGG ortholog K07022

## Functional classification
* KEGG Orthology (KO) > Not Included in Pathway or Brite > Poorly characterized > Function unknown

## Cross-references
* COG: COG2248
